CNP (Homo sapiens): relations recorded in Recon X
The pairs below are inferred automatically from reactions and complexes. Any citations are for those, not for the pair itself.

CNP controls consumption of 2',3'-cyclic UMP(1-) [PMID 12225906]; 3'-UMP(2-) [PMID 12225906].
CNP controls production of 2',3'-cyclic UMP(1-) [PMID 12225906]; 3'-UMP(2-) [PMID 12225906].